EC 2.1.1.128, (RS)-norcoclaurine 6-O-methyltransferase (SABIO-RK enzyme)
Other names: S-adenosyl-L-methionine:(RS)-norcoclaurine 6-O-methyltransferase
Class: Transferases > Transferring one-carbon groups > Methyltransferases

Reactions measured:
- S-Adenosyl-L-methionine + (R,S)-Norlaudanosoline <-> S-Adenosyl-L-homocysteine + 6-O-Methylnorlaudanosoline
- S-Adenosyl-L-methionine + (S)-Norcoclaurine <-> S-Adenosyl-L-homocysteine + (S)-Coclaurine
- S-Adenosyl-L-methionine + (R,S)-Norcoclaurine <-> S-Adenosyl-L-homocysteine + (R,S)-Coclaurine
- S-Adenosyl-L-methionine + (S)-Norlaudanosoline <-> S-Adenosyl-L-homocysteine + (S)-6-O-Methylnorlaudanosoline
- S-Adenosyl-L-methionine + (R)-Norprotosinomenine <-> S-Adenosyl-L-homocysteine + (R)-N-norlaudanidine
- S-Adenosyl-L-methionine + (S)-Norprotosinomenine <-> S-Adenosyl-L-homocysteine + (S)-N-norlaudanidine
- S-Adenosyl-L-methionine + (R,S)-Isoorientaline <-> S-Adenosyl-L-homocysteine + Pseudocodamine
- S-Adenosyl-L-methionine + (S)-Norlaudanosoline <-> S-Adenosyl-L-homocysteine + 6-O-Methylnorlaudanosoline
- S-Adenosyl-L-methionine + (R)-Norlaudanosoline <-> S-Adenosyl-L-homocysteine + 6-O-Methylnorlaudanosoline
- S-Adenosyl-L-methionine + (R,S)-4'-O-Methylnorlaudanosoline <-> S-Adenosyl-L-homocysteine + Norprotosinomenine
- S-Adenosyl-L-methionine + Laudanosoline <-> S-Adenosyl-L-homocysteine + 6-O-Methyllaudanosoline